Pathway figure: Role of p53 in the progression of gastric cancer
Paper: Role of p53 in the progression of gastric cancer. Rita A. Busuttil, et al. Oncotarget. 2014 Dec;5(23):12016-12026. PMC4322971, F3
Candidate Homo sapiens genes, from OCR of the figure and alias matching: TP53, MDM2, GC

Caption: In normal gastric mucosa TP53 is wild-type and its expression is kept in check by Mdm2 and Mdmx. During progression to the intermediate stage of IM the TP53 gene continues to be maintained in the wild-type state but protein expression levels are slightly elevated, possibly due to a decreasing Mdm2/x expression in a small proportion of cases. Mutations in TP53 occur at late stage in the progressive pathway in 56% of GC cases, accompanied by a decrease in Mdm2/x levels. In those GC samples which maintain a wild-type TP53 status Mdm2/x levels continue to remain elevated.
